MNXR143913: reaction in the MetaNetX namespace

Reaction: quercetin 3-O-(6"-O-4-coumaroyl)-glucoside + CoA = (E)-4-coumaroyl-CoA + H(+) + quercetin 3-O-beta-D-glucoside
Mass and charge balanced.
Compounds:
- quercetin 3-O-(6"-O-4-coumaroyl)-glucoside (MNXM114555; metacycM:CPD-14978), C30H26O14, charge 0, SMILES O=C(/C=C/C1=CC=C(O)C=C1)OC[C@H]1O[C@@H](OC2=C(C3=CC=C(O)C(O)=C3)OC3=CC(O)=CC(O)=C3C2=O)[C@H](O)[C@@H](O)[C@@H]1O
- CoA (MNXM727276; chebi:57287), C21H32N7O16P3S, charge -4, SMILES CC(C)(COP(=O)([O-])OP(=O)([O-])OC[C@H]1O[C@@H](N2C=NC3=C2N=CN=C3N)[C@H](O)[C@@H]1OP(=O)([O-])[O-])[C@@H](O)C(=O)NCCC(=O)NCCS
- (E)-4-coumaroyl-CoA (MNXM1363816; chebi:85008), C30H38N7O18P3S, charge -4, SMILES CC(C)(COP(=O)([O-])OP(=O)([O-])OC[C@H]1O[C@@H](N2C=NC3=C2N=CN=C3N)[C@H](O)[C@@H]1OP(=O)([O-])[O-])[C@@H](O)C(=O)NCCC(=O)NCCSC(=O)/C=C/C1=CC=C(O)C=C1
- H(+) (MNXM1; mnx:PROTON), H, charge 1, SMILES [H+]
- quercetin 3-O-beta-D-glucoside (MNXM731494; chebi:144437), C21H19O12, charge -1, SMILES O=C1C(O[C@@H]2O[C@H](CO)[C@@H](O)[C@H](O)[C@H]2O)=C(C2=CC(O)=C(O)C=C2)OC2=C1C(O)=CC([O-])=C2
EC numbers: 2.3.1

The same reaction in each source database:
- MetaCyc RXN-13985: quercetin-3-O-beta-D-glucoside + (E)-4-coumaroyl-CoA + H+ => CPD-14978 + coenzyme A
- ModelSEED rxn47108: 4-Coumaroyl-CoA + glucosyl 3-quercetin = CoA + cpd31401
